Activation or inhibition of a cell by Fc receptor ligation of IgG immune complexes
New roles for Fc receptors in neurodegeneration-the impact on Immunotherapy for Alzheimer's Disease. James P. Fuller, et al. Front Neurosci. 2014;8:235. PMC4139653, Figure 1

Activation or inhibition of a cell by Fc receptor ligation of IgG immune complexes. (A) Cross linking of activating FcγRs by IgG immune complexes results in the phosphorylation of cytoplasmic ITAM motifs. This allows the recruitment of SH2 domain containing kinases of the SYK family. These kinases activate pathways such as the RAS and PI3K pathways resulting in increased cellular calcium and activation of the cell. (B) The cross linking of an inhibitory receptor to an activating receptor results in the phosphorylation of an ITIM, leading to the recruitment of the phosphatase SHIP1. SHIP1 removes the 5'phopshate from PiP345 inhibiting downstream PI3K signaling, and also interacts with other adaptor proteins to inhibit other pathways. (C) Aβ binds with high affinity to the inhibitory FcγRIIb (KD = 5.67 × 10−8 M). Through an unknown signaling pathway, the ligation of Aβ causes the loss of FcγRIIb expressing neurons. (D) FcγRI possesses an extra immunoglobulin like domain compared to other FcγRs. This allows the high affinity binding of monomeric IgG, ligation of monomeric IgG by FcγRI expressing neurons, facilitating antibody uptake.
